cyclo-Dopa 5-O-glucoside (cpd17848) in ModelSEED biochemistry

formula C15H18NO9, charge -1; SMILES O=C([O-])[C@@H]1Cc2cc(O[C@@H]3O[C@H](CO)[C@@H](O)[C@H](O)[C@H]3O)c(O)cc2N1; InChIKey PXMFPPFHRQZIHO-OLCQZNMOSA-M

KEGG C17751; MetaCyc CPD-8656

Formed in:
- UDP-glucose + Leucodopachrome => UDP + H+ + cyclo-Dopa 5-O-glucoside (rxn14249, EC 2.4.1.-)
- Leucodopachrome + UDP-GLUCOSE => UDP + H+ + cyclo-Dopa 5-O-glucoside (rxn24958, EC 2.4.1.-)
Consumed in:
- UDPglucuronate + cyclo-Dopa 5-O-glucoside <=> UDP + H+ + cyclo-Dopa-glucuronylglucoside (rxn14206, EC 2.4.1.-)
- H+ + Betalamic acid + cyclo-Dopa 5-O-glucoside <=> H2O + Betanin (rxn15804)